CPS_4612 regulon
Pseudoalteromonas tunicata D2, RegPrecise 3

Biological process: Metabolite transport
Regulator family: GntR/MocR
Regulator locus tag: PTD2_06140
Regulog: CPS_4612 - Alteromonadales
Regulator type: Transcription factor
Size: 1 genes in 1 operons
Method: comparative genomics reconstruction; positions are relative to the first gene's start codon

Regulated operons:
- PF00892. Site: ATCTGTATAGG-(14)-ATCTGTATATG at -96 (score 9.7). Genes: PF00892 (PTD2_06135): Permease of the drug/metabolite transporter (DMT) superfamily.
